MNXR116176: tRNA-guanosine(34) queuine transglycosylase

Reaction: queuine + H(+) + a guanine34 in tRNA = queuosine34 in tRNAAsp + guanine
Mass and charge balanced.
EC numbers: 2.4.2.64 (tRNA-guanosine(34) queuine transglycosylase)

The same reaction in each source database:
- MetaCyc QUEUOSINE-TRNA-RIBOSYLTRANSFERASE-RXN: a guanine34 in tRNA + queuine => a queuosine34 in tRNA + guanine
